Candidate Homo sapiens genes, from OCR of the figure and alias matching: SPP1, CPT1C, COL1A1, ACAT2, AKAP12, TGFB1, C3, IL1B, IL1A, FN1, C3AR1, CXCR4, CSF1R, STAT3, FAP, TREM2, STAB1, FOLR2

Caption: In the TME, cancer-associated fibroblasts (CAFs) and tumor-associated macrophages (TAMs) interact through diverse molecular pathways to orchestrate the formation of an immunosuppressive microenvironment. TAMs are the predominant immune cell population in regions enriched with CAFs, and these two cell types are spatially co-localized with extensive mutual interactions. Together, they stimulate extracellular matrix (ECM) remodeling and promote the formation of tumor immune barriers (TIBs) at the tumor margins, thereby limiting immune infiltration into the tumor core. CAFs can arise from endothelial cells via endothelial-to-mesenchymal transition (EndMT), and this CAF-EndMT subset further enhances EndMT progression and angiogenesis through interactions with SPP1⁺ TAMs. At the molecular level, CAFs induce the differentiation of monocytes into STAB1⁺TREM2⁺ lipid-associated macrophages (LAMs) via the CXCL12–CXCR4 signaling axis, thereby promoting immune evasion by suppressing CD8⁺ T cell clonal expansion. CAF-derived CPT1C⁺ immunosuppressive cytokines, such as IL-6, drive macrophage polarization toward an M2-like phenotype. In addition, fibroblast-expressed ligand C3 specifically activates various C3 receptors (e.g., C3AR1) on macrophages, facilitating direct intercellular communication. Fibroblasts also express ITGB5, the receptor for SPP1 secreted by TAMs, enabling reciprocal interaction. AKAP12⁺ CAFs activate macrophage CSF1R signaling through the PI3K/AKT/IL-34 axis, thereby promoting the expansion of PD-L1⁺ regulatory T cells. Moreover, CAF-secreted fibronectin (FN1) triggers the integrin α5β1-FAK-AKT-STAT3 cascade in macrophages, reinforcing M2 polarization through a dual mechanism. Conversely, TAMs act on CAFs through multiple pathways. For instance, TAM-derived SPP1 binds to CAF-expressed ITGF1, remodeling the tumor microenvironment. M2-polarized TAMs can directly transdifferentiate into tumor-promoting ACTA2⁺COL1A1⁺ CAFs via MMT, a process driven by Smad3 signaling. Additionally, SPP1⁺ TAMs secrete a triad of cytokines-IL1A, IL1B, and TGFB1-that activate ECM-related gene expression (e.g., COL1A1 and COL3A1) in FAP⁺ CAFs, leading to the development of a fibrotic, connective tissue-rich microenvironment. CAF–TAM communication is also mediated through multiple ligand–receptor pairs, including CSF1–CSF1R, CXCL–ACKR1, MMP2-Syndecan-2, and ITGF1-SPP1
Paper: Decoding the CAF–TAM axis: multi-omics dissection and therapeutic targeting of stromal–immune crosstalk in the tumor microenvironment. Yage Fu, et al. Cell Death Dis. 2026 Dec;17(1). PMC13219477, F3
Pathway figure: Multidimensional mechanisms of CAF–TAM crosstalk in shaping the immunosuppressive tumor microenvironment (TME)
